Contribution of Interleukin-17A to Retinal Degenerative Diseases
Contribution of Interleukin-17A to Retinal Degenerative Diseases. Huimin Zhong, et al. Front Immunol. 2022;13:847937. PMC8980477, F1

IL-17 family and signaling pathway. The IL-17 family includes six factors and five receptors. IL-17RA and IL-17RC subunits bind to IL-17A, IL-17F and IL-17AF ligands. IL-17RA and IL-17RB subunits bind to IL-17B and IL-17E ligands. The receptors of IL-17C are IL-17RA and IL-17RE. IL-17D and IL-17RD are currently unknown. They shared the common cytoplasmic motif SEFIR domain can recruit act1 and nonconserved region called SEFEX.ACT-1 can bind to TRAF family proteins. For IL-17A, TRAF6 can activate NF-κB pathway, MAPK/ap1 pathway. Act1 can also promote post-transcriptional mRNA stabilization through the transcriptional induction of TRAF2/5. In addition, The Il-17R-act1 complex binded to MEKK3 and MEK5 via TRAF4 to activate ERK5. In addition to the classic pathway, IL-17E also mediates Act1-JAK1/2-STAT3 pathway.

Text mining of the figure suggests these Homo sapiens genes: IL17RB, TRAF4, EBP, IL17RC, TRAF2, TRAF5, TRAF6, IL17RE
Text mining of the figure suggests these Mus musculus genes: Il17ra, Il17rb, Traf4, Ebp, Traf2, Traf5, Traf6
